RGL2 (Homo sapiens): relations recorded in Comparative Toxicogenomics Database

RGL2 is affected by 17beta-estradiol [PMID 31614463]; Arsenic [PMID 25304211]; FR900359 [PMID 37730182]; all-trans-retinoic acid [PMID 33167477]; bisphenol A [PMID 31601247]; cadmium atom [PMID 35301059]; caffeine [PMID 35688186]; cobalt dichloride [PMID 19320972]; crocidolite asbestos [PMID 17331233]; diazinon [PMID 22964155]; doxorubicin [PMID 29803840]; fulvestrant [PMID 31601247]; methyl methanesulfonate [PMID 23649840]; nickel sulfate [PMID 22714537]; ozone [PMID 35430440]; sodium arsenite [PMID 22714537]; valproic acid [PMID 25979313, 29154799].